Pathway figure: Hypothetical model showing events during parasite entry inside macrophage in relation to stress-induced phosphorylation of LdeIF2A
Paper: Phosphorylation of Translation Initiation Factor 2-Alpha in Leishmania donovani under Stress Is Necessary for Parasite Survival. Kumar Abhishek, et al. Mol Cell Biol. 2017 Jan 1;37(1):e00344-16. PMC5192082, FIG 8

Caption: Hypothetical model showing events during parasite entry inside macrophage in relation to stress-induced phosphorylation of LdeIF2α. As the parasite enters the macrophage, elevated temperature and ROS generated by an oxidative burst as a consequence of the host immune response or via administered drugs such as SAG or Amp B induce LdeIF2α phosphorylation through autophosphorylation of stress-responsive LdeIF2α kinases (PERK), which in turn decreases the global translation rate, providing the chance to upregulate redox homeostasis genes for parasite survival and also initiating promastigote-to-amastigote differentiation. Inside the phagolysosomal compartment, the cumulative effect of elevated temperature, acidic pH, and ROS brings about the transformation of promastigotes into amastigotes and stabilizes the nonmotile form by maintaining LdeIF2α phosphorylation, enabling parasites to adapt to the harsh environment. However, inhibition of stress-induced LdeIF2α phosphorylation due to GSK2606414 (GSK)-mediated blockage of autophosphorylation of LdeIF2α kinases (PERK) prevents the initiation of this stress-responsive pathway in parasites, leading to reduced survival and infectivity.
